formic acid
Sus scrofa, Comparative Toxicogenomics Database, MeSH C030544

Formic acid results in decreased expression of mRNA:
- ATP4A (PMID 16614409)
